Reaction catalysed:
- Hydrolysis of (1->6)-linkages between alpha-L-fucose and N-acetyl-D-glucosamine in glycopeptides such as immunoglobulin G glycopeptide and fucosyl-asialo-agalacto-fetuin

This is EC 3.2.1.127, 1,6-alpha-L-fucosidase.
Class: Hydrolases (EC 3.-.-.-) > Glycosylases (EC 3.2.-.-) > Glycosidases, i.e. enzymes hydrolyzing O- and S-glycosyl compounds (EC 3.2.1.-)
Comments:
- The enzyme from Aspergillus niger does not act on 1,2-, 1,3-, or 1,4-L-fucosyl linkages.
